Organism: Clostridium phytofermentans ISDg
Source: RegPrecise 3
Regulator type: RNA regulatory element
Size: 2 genes in 1 operons
Method: comparative genomics reconstruction; positions are relative to the first gene's start codon

Regulated operons:
- cysE-cysS. Element: GTGAAAAGCATTGAT... at -370 (score 114.4). Genes: cysE: Serine acetyltransferase (EC 2.3.1.30); cysS: Cysteinyl-tRNA synthetase (EC 6.1.1.16).

Regulon: T-box(Cys) regulon
Biological process: Amino acid metabolism
Effector: Cys-tRNA
Regulator family: RF00230
Regulog: T-box(Cys) - Clostridiaceae
